Phenylpropanoate (cpd03343) in ModelSEED biochemistry

formula C9H9O2, charge -1, mass 149.0; SMILES O=C([O-])CCc1ccccc1; InChIKey XMIIGOLPHOKFCH-UHFFFAOYSA-M

Synonyms: 3-Phenyl-propionic acid; 3-Phenylpropanoic acid; 3-Phenylpropionic acid; 3-phenyl propionate; 3-phenylpropanoate; 3-phenylpropionate; 3-phenylpropionic acid; HCA

KEGG C05629; MetaCyc 3-PHENYLPROPIONATE; ChEBI 51057; BiGG pppn

Formed in:
- NADH + H+ + (E)-Cinnamate => NAD + Phenylpropanoate (rxn01610, EC 1.3.1.31)
- H+ [outside] + Phenylpropanoate [outside] <=> H+ [inside] + Phenylpropanoate [inside] (rxn09182)
- Phenylpropanoate [inside] <=> Phenylpropanoate [outside] (rxn09183)
- 2 H2O + 2-phenylethyl cyanide => NH3 + Phenylpropanoate (rxn48084)
Consumed in:
- Phenylpropanoate => Melilotate (rxn03350)
- Phenylpropanoate => Dihydro-3-coumaric acid (rxn04595)
- NADH + O2 + H+ + Phenylpropanoate => NAD + cis-3-(3-carboxyethyl)-3,5-cyclohexadiene-1,2-diol (rxn04597, EC 1.14.12.19)
- ATP + CoA + Phenylpropanoate <=> PPi + AMP + 3-phenylpropionyl-CoA (rxn20688)
- Phenylpropanoate + G7331-MONOMER <=> MONOMER0-2081 (rxn28654)
- Phenylpropanoate + ETF-Oxidized <=> (E)-Cinnamate + ETF-Reduced (rxn40746, EC 1.3.8.M4)
- H+ + Phenylpropanoate + oxidized [electron-transfer flavoprotein] <=> (E)-Cinnamate + Reduced electron-transferring flavoprotein (rxn54775)
- ATP + NADPH + H+ + Phenylpropanoate <=> NADP + PPi + AMP + 3-phenylpropanal (rxn56623)